compound 13 [PMID: 35653642]
Type: synthetic organic

Targets:
1. Janus kinase 2 [JAK2] (inhibitor, binding; pKd 5.2; human; PMID 35653642)
2. Janus kinase 2 [JAK2] (inhibitor, binding; pKd 7.5; human; PMID 35653642)